Candidate Homo sapiens genes, from OCR of the figure and alias matching: CD80, CD86, CCR2, IL25, CCR4, IL33

Caption: Gut microbiota modulates pathophysiological processes in pediatric pulmonary diseases via immune regulatory mechanisms. The gut microbiota orchestrates immune regulatory mechanisms that influence the pathogenesis of childhood pulmonary diseases via microbial metabolites (e.g., SCFAs and LPS) and immune signaling networks, which critically regulate immune system development and disease progression. DCs recognize LPS, leading to upregulated CD80/CD86/HLA-DR expression, enhanced antigen-presenting capacity, and IL-12p70 secretion, thereby driving Th1 polarization to reinforce anti-infective immunity. Gut-derived LPS activates the TLR4/NF-κB pathway, triggering pulmonary inflammation. SCFAs inhibit histone deacetylase activity to promote Treg differentiation and anti-inflammatory IL-10 secretion, while simultaneously activating alveolar macrophages via GPCRs to suppress pro-inflammatory cytokine (TNF-α, IL-6) release. Additionally, trans-tissue migration of CCR2+ ILC2s further modulates pediatric pulmonary disease pathogenesis. CCR2+CCR4+ILC2s, C-C chemokine receptor type 2-positive and C-C chemokine receptor type 4-positive type 2 innate lymphoid cells; CCR2+ILC2s, C-C chemokine receptor type 2-positive type 2 innate lymphoid cells; CD80/CD86, cluster of differentiation 80/86; DC, dendritic cell; GPCRs (GPR41/GPR43), G protein-coupled receptors (G protein-coupled receptor 41/G protein-coupled receptor 43); HLA-DR, human leukocyte antigen – DR isotype; IL, interleukin; LPS, lipopolysaccharide; SCFAs, short-chain fatty acids; Th1, T helper 1 cells; TNF-α, tumor necrosis factor alpha; Treg, regulatory T cells
Paper: Role of the microbiota–gut–lung axis in the pathogenesis of pulmonary disease in children and novel therapeutic strategies. Zhifang Wang, et al. Front Immunol. 2025;16(NA). PMC12507888, F1
Pathway figure: Gut microbiota modulates pathophysiological processes in pediatric pulmonary diseases via immune regulatory mechanisms
